Organism: Homo sapiens

Regulation collected from pathway and interaction resources:
1. DSG1 (Desmoglein-1) acts on [this gene product] [CellPhoneDB, connectomeDB2020; PMID 27298358]
2. DSG2 (Desmoglein-2) acts on [this gene product] [CellPhoneDB, KEGG, connectomeDB2020; PMID 27298358]
3. CEBPA (CCAAT/enhancer-binding protein alpha) induces transcription of [this gene product] [ExTRI, NTNU.Curated, PAZAR, DoRothEA confidence D; PMID 15030314]
4. TAL1 (T-cell acute lymphocytic leukemia protein 1) induces transcription of [this gene product] [HTRI, HTRIdb, DoRothEA confidence D; PMID 20028976]
5. Binding partners, no direction known: PKP3 [HPRD, Lit-BM-17; PMID 12707304]

Intercellular roles and location: adhesion, cell adhesion, cell surface, cell surface ligand, desmosome, ecm, extracellular, intracellular, ligand, matrix adhesion, plasma membrane, plasma membrane transmembrane, receptor, transmembrane, transmembrane predicted

Target: DSC3
Identifier: Q14574
Protein name: Desmocollin-3